SBSPON: innate immunity interactions
Curated in InnateDB. Organism: Homo sapiens.

- SBSPON interacts with POLR2F (transcriptional regulation; SBSPON dna). chromatin immunoprecipitation assay, lymphocyte, Burkitt lymphoma cell line, PMID 23994473